References for The Nucleoside-specific Channel-forming Outer Membrane Porin (Tsx) Family (TC 1.B.10)
============================================================

Benz, R., A. Schmid, C. Maier, and E. Bremer. (1988). Characterization of the nucleoside-binding site inside the Tsx channel of Escherichia coli outer membrane. Reconstitution experiments with lipid bilayer membranes. Eur J Biochem 176: 699-705.
Inoue, T., S. Matsuzaki and S. Tanaka (1995). Cloning and sequence analysis of Vibrio parahaemolyticus ompK gene encoding a 26 kDa outer membrane protein, OmpK, that serves as receptor for a broad-host-range vibriophage, KVP40. FEMS. Microbiol. Lett. 134: 245-249.
Nieweg, A. and E. Bremer (1997). The nucleoside-specific Tsx channel from the outer membrane of Salmonella typhimurium, Klebsiella pneumoniae and Enterobacter aerogenes: functional characterization and DNA sequence analysis of the tsx genes. Microbiology 143: 603-615.
Ye, J. and B. van den Berg. (2004). Crystal structure of the bacterial nucleoside transporter Tsx. EMBO J. 23: 3187-3195.